Propanoate metabolism in Candidatus Midichloria mitochondrii
Subsystem of Lesiczka2024 - Genome-scale Metabolic Model Midichloria mitochondrii (BioModels MODEL2404170001), a genome-scale metabolic model of Candidatus Midichloria mitochondrii. It holds 7 reactions and 6 genes.
The model assigns no subsystems; reactions are grouped by the KEGG pathway of their KEGG reaction, so a group may be only a fragment of its pathway.

1. Acetyl-CoA C-acetyltransferase (ACACT1r), EC 2.3.1.9
   2 Acetyl-CoA ⇌ Acetoacetyl-CoA + CoA  (cytosol)
   Genes: Ir9_Mm_01352 or Ir9_Mm_01353

2. Acetyl-CoA carboxylase (ACCOAC), EC 6.4.1.2
   Acetyl-CoA + ATP + Bicarbonate → ADP + H+ + Malonyl CoA + Phosphate  (cytosol)
   Genes: Ir9_Mm_00203

3. 2-methylcitrate synthase (MCITS), EC 2.3.3.5
   H2O + Oxaloacetate + Propanoyl-CoA → 2-Methylcitrate + CoA + H+  (cytosol)

4. 2-methylcitrate dehydratase (MCITD), EC 4.2.1.79
   2-Methylcitrate → Cis-2-Methylaconitate + H2O  (cytosol)

5. 2-methylisocitrate dehydratase (MICITDr), EC 4.2.1.99
   Cis-2-Methylaconitate + H2O ⇌ Methylisocitrate  (cytosol)
   Genes: Ir9_Mm_00197

6. Methylisocitrate lyase (MCITL2), EC 4.1.3.30
   Methylisocitrate ⇌ Pyruvate + Succinate  (cytosol)

7. Succinyl-CoA synthetase (ADP-forming) (SUCOAS), EC 6.2.1.5
   ATP + CoA + Succinate ⇌ ADP + Phosphate + Succinyl-CoA  (cytosol)
   Genes: Ir9_Mm_00322 or (Ir9_Mm_00321 and Ir9_Mm_00322)